SynGO synapse annotation of mig-10
GO-CAM causal activity model. Organism: Caenorhabditis elegans.
Rationale: Synapse formation of the AIY neuron on the nerve ring system is studied here, which happens in "zone 2" where synaptic vesicle marker Rab3 selectively accumulates (Fig1B and C). Upon disruption of the MIG-10 gene (RAPH1 in humans, protein is known as Lamellipodin), Rab3 localisation in zone 2 is fragmented, suggesting that synaptic vesicles are not at the right location (Fig2 C and D), this can be rescued by expressing the splice variant MIG-10B, MIG-10A and -10C can not do this (Fig2E-J, quantified in Fig2B). Active zone components SYD-1 and SYD-2 show a normal distribution to zone 2 upon MIG-10 deletion (but not quantified; support reference PMID 22451697 Fig6), suggesting that the synapse is formed but vesicles are not clustered to this region. Fig5 shows that, when these active zone components are deleted this also results in MIG-10 dislocation, suggesting that formation of the active zone happens upstream of MIG-10 dependent synaptic vesicle clustering. 8/7/2017 Pim - Accession was changed to P34400-2 based on the splice B-variant that specifically mediates the effect on presynapse development.. Experimental description: p2207 "Here we examine the Caenorhabditis elegans AIY interneuron,"

Annotated activities:
1. activity of mig-10 [PMID 23028145]
   part of: presynapse assembly [PMID 23028145]

Gene products: mig-10